# ZntR regulon

Organism: Shewanella sp W3-18-1
Source: RegPrecise 3
Regulator type: Transcription factor
Regulation mode: activator
Size: 2 genes in 1 operons
Method: comparative genomics reconstruction; positions are relative to the first gene's start codon

Regulated operons:
Operon zntR-PF03773
  Site: ACCTTGGAGTAGGCTCCAAGGT at -84 (score 7)
  zntR (Sputw3181_0543): Zinc resistance transcriptional regulator, MerR family
  PF03773 (Sputw3181_0544): Putative permease of unknown function DUF318

Biological process: Zinc resistance; Cadmium resistance
Effector: Zinc ion, (Zn2+); Cadmium, ion (Cd2+)
Regulator family: MerR
Regulator locus tag: Sputw3181_0543
Regulog: ZntR - Shewanellaceae
